Differential beneficial or adverse effects of insulin therapy on vascular endothelial cells depending on the level of metabolic control achieved
Insulin Resistance as a Physiological Defense Against Metabolic Stress: Implications for the Management of Subsets of Type 2 Diabetes. Christopher J. Nolan, et al. Diabetes. 2015 Mar;64(3):673-686. PMC4338588, Figure 2

Differential beneficial or adverse effects of insulin therapy on vascular endothelial cells depending on the level of metabolic control achieved. Insulin signaling in endothelial cells can be via the PI3K (causes vasodilation and is anti-thrombotic) and the MAPK pathway (causes vasoconstriction and is prothrombotic) such that there is a balance of beneficial and harmful effects. In response to an excess nutrient supply, as occurs in metabolically uncontrolled T2D, selective IR in the PI3K pathway will occur such that signaling through the MAPK pathway will be unopposed, increasing the risk of vascular events. Insulin treatment will either improve or worsen vascular health depending on whether it is effective or not at bringing blood nutrient levels under control. If high exogenous insulin therapy is successful at improving blood nutrient levels, then insulin signaling through the PI3K pathway will increase such that insulin therapy will be beneficial to blood vessel health. However, if high dose exogenous insulin therapy fails to control blood nutrients (i.e., in refractory patients), then the IR in the PI3K pathway will not be relieved and insulin signaling will predominate via the harmful MAPK pathway and increase the risk of vascular events.

Text mining of the figure suggests these Homo sapiens genes: MAPK12, MAPK14, MAPK1, MAPK3, MAPK9, MAPK10, PIK3R5, MAPK13, PIK3CA, PIK3R6, PIK3CD, PIK3CG, EDN1, MAPK8, PIK3R3, MAPK11, PIK3R4, PIK3CB
